MNXR121072: reaction in the MetaNetX namespace

Reaction: (25R)-3beta-hydroxy-5-cholesten-26-al (MNXM146673) + 2 a reduced ferredoxin [iron-sulfur] cluster (MNXM169) + H(+) (MNXM1) + O2 (MNXM735438) = 2 an oxidized ferredoxin [iron-sulfur] cluster (MNXM178) + (25R)-3beta-hydroxy-5-cholestenoate (MNXM46558) + H2O (WATER)
Mass and charge balanced.
Compounds:
- (25R)-3beta-hydroxy-5-cholesten-26-al (MNXM146673; chebi:86096), C27H44O2, charge 0, SMILES C[C@H](CCC[C@@H](C)C=O)[C@H]1CC[C@H]2[C@@H]3CC=C4C[C@@H](O)CC[C@]4(C)[C@H]3CC[C@]12C
- a reduced ferredoxin [iron-sulfur] cluster (MNXM169; metacycM:Reduced-ferredoxins), Fe2S2*8, charge 1, SMILES [*][*][Fe+2]1([*][*])[S-2][Fe+3]([*][*])([*][*])[S-2]1
- H(+) (MNXM1; mnx:PROTON), H, charge 1, SMILES [H+]
- O2 (MNXM735438; chebi:15379), O2, charge 0, SMILES O=O
- an oxidized ferredoxin [iron-sulfur] cluster (MNXM178; metacycM:Oxidized-ferredoxins), Fe2S2*8, charge 2, SMILES [*][*][Fe+3]1([*][*])[S-2][Fe+3]([*][*])([*][*])[S-2]1
- (25R)-3beta-hydroxy-5-cholestenoate (MNXM46558; chebi:86098), C27H43O3, charge -1, SMILES C[C@H](CCC[C@@H](C)[C@H]1CC[C@H]2[C@@H]3CC=C4C[C@@H](O)CC[C@]4(C)[C@H]3CC[C@]12C)C(=O)[O-]
- H2O (WATER; mnx:WATER), H2O, charge 0, SMILES [H]O[H]

The same reaction in each source database:
- MetaCyc RXN-17658: (25R)-26-oxocholesterol + 2 a reduced ferredoxin [iron-sulfur] cluster + dioxygen + H+ => (25R)-3beta-hydroxycholest-5-en-26-oate + 2 an oxidized ferredoxin [iron-sulfur] cluster + H2O
